COP9 signalosome variant 2
Type: complex
Organism: Homo sapiens
Identifier: SIGNOR-C487
Members: COPS2, GPS1, COPS6, COPS5, COPS8, COPS4, COPS7B, COPS3

Targets:
- COP9 signalosome variant 2 (complex) up-regulates the activity of 26S Proteasome (complex) by binding. PMID 26497135